Reaction: acetyl-CoA + 2-Oxo-6-methylthiohexanoic acid + H2O = 2-(4'-Methylthio)butylmalic acid + CoA
Mass and charge balanced.
Compounds:
- acetyl-CoA (MNXM1104266; chebi:57288), C23H34N7O17P3S, charge -4, SMILES CC(=O)SCCNC(=O)CCNC(=O)[C@H](O)C(C)(C)COP(=O)([O-])OP(=O)([O-])OC[C@H]1O[C@@H](N2C=NC3=C2N=CN=C3N)[C@H](O)[C@@H]1OP(=O)([O-])[O-]
- 2-Oxo-6-methylthiohexanoic acid (MNXM3819; chebi:80965), C7H12O3S, charge 0, SMILES CSCCCCC(=O)C(=O)O
- H2O (WATER; mnx:WATER), H2O, charge 0, SMILES [H]O[H]
- 2-(4'-Methylthio)butylmalic acid (MNXM5447; chebi:80966), C9H16O5S, charge 0, SMILES CSCCCCC(O)(CC(=O)O)C(=O)O
- CoA (MNXM727276; chebi:57287), C21H32N7O16P3S, charge -4, SMILES CC(C)(COP(=O)([O-])OP(=O)([O-])OC[C@H]1O[C@@H](N2C=NC3=C2N=CN=C3N)[C@H](O)[C@@H]1OP(=O)([O-])[O-])[C@@H](O)C(=O)NCCC(=O)NCCS

The same reaction in each source database:
- KEGG: 2-Oxo-6-methylthiohexanoic acid + Acetyl-CoA + H2O <=> 2-(4'-Methylthio)butylmalic acid + CoA
- MetaCyc: 6-(methylsulfanyl)-2-oxohexanoate + acetyl-CoA + H2O => H+ + 2-[(4'-methylsulfanyl)butyl]malate + coenzyme A
- ModelSEED: H2O + Acetyl-CoA + 2-Oxo-6-methylthiohexanoic acid = CoA + H+ + 2-(4'-Methylthio)butylmalate

Names: acetyl-CoA:6-methylthio-2-oxohexanoate C-acetyltransferase (thioester-hydrolysing, carboxymethyl-forming); R08627; acetyl-CoA:6-methylthio-2-oxohexanoate C-acetyltransferase(thioester-hydrolysing, carboxymethyl-forming); RXNQT-4166.d; methylthioalkylmalate synthase
EC numbers: 2.3.3.-; 2.3.3.17 (methylthioalkylmalate synthase)
Source identifiers: KEGG R08627, MetaCyc RXNQT-4166, ModelSEED rxn14308, ModelSEED rxn28908
MetaNetX MNXR112147
